# DgoR regulon

Organism: Serratia proteamaculans 568
Source: RegPrecise 3
Regulator type: Transcription factor
Regulation mode: repressor
Size: 6 genes in 2 operons
Method: comparative genomics reconstruction; positions are relative to the first gene's start codon

Regulated operons:
Operon Spro_0710
  Sites: TTGTATTACAA at -140 (score 4.8); TTGTATTACCT at -118 (score 3.6)
  Spro_0710: Galactose-proton symport
Operon dgoR-dgoK-dgoA-dgoD-dgoT
  Sites: TTGTAGTACAA at -89 (score 5.5); AGGTACTACAA at -68 (score 3.3); TTGTGCTGCAA at -24 (score 3.9)
  dgoR (Spro_0041): D-Galactonate repressor DgoR, GntR family
  dgoK (Spro_0042): 2-dehydro-3-deoxygalactonokinase (EC 2.7.1.58)
  dgoA (Spro_0043): 2-dehydro-3-deoxyphosphogalactonate aldolase (EC 4.1.2.21)
  dgoD (Spro_0044): Galactonate dehydratase (EC 4.2.1.6)
  dgoT (Spro_0045): D-galactonate transport

Biological process: Galactonate utilization
Effector: Galactonate
Regulator family: GntR/Others
Regulator locus tag: Spro_0041, Spro_0711
Regulog: DgoR - Enterobacteriales
